Olfr582 (MGI:MGI:3030416)
Organism: Mus musculus
Type: Gene Ontology causal activity model

Annotated activities:
- Or52r1b acts causally upstream of or within sensory perception of smell [sequence alignment: PMID 14611657]
- Or52r1b acts causally upstream of or within G protein-coupled receptor signaling pathway [sequence alignment: PMID 14611657]
- Or52r1b has olfactory receptor activity [sequence alignment: PMID 14611657]
Other statements:
- Or52r1b (located in membrane) [sequence alignment: PMID 14611657]